One subsystem of Published model iMP429_fixed, a genome-scale metabolic model of an organism that the file does not name: 7 reactions and 7 genes.
The model file names no subsystems; reactions are grouped by the subsystem or pathway that their identifiers have in BiGG, VMH, KEGG or MetaCyc, so a group may be only a fragment of its pathway.

reaction | equation | compartment | EC | gene rule | PMID
Alanine dehydrogenase (EC 1.4.1.1) | L-Alanine + H2O + NAD+ <-> H+ + NADH + Ammonium + pyruvate | cytosol | - | stu0555 or stu0556 | -
L alanine transaminase | 2-Oxoglutarate + L-Alanine <-> L-Glutamate + pyruvate | cytosol | 2.6.1.2 | - | -
aspartate transaminase | 2-Oxoglutarate + L-Aspartate <-> L-Glutamate + Oxaloacetate | cytosol | 2.6.1.1 | stu0817 | -
alanine racemase | L-Alanine <-> D-Alanine | cytosol | 5.1.1.1 | stu1726 | -
D alanine D alanine ligase reversible | 2 D-Alanine + ATP(4-) <-> ADP + D-Alanyl-D-alanine + H+ + phosphate | cytosol | - | stu1583 | -
L asparaginase | L-Asparagine + H2O -> L-Aspartate + Ammonium | cytosol | 3.5.1.1, 3.5.1.38, 3.5.5.4 | stu1724 | -
asparagine synthetase | L-Aspartate + ATP(4-) + Ammonium -> AMP + L-Asparagine + H+ + Diphosphate | cytosol | 6.3.1.1, 6.3.5.4 | stu0377 | -

Genes: stu1583, stu0555, stu0556, stu1726, stu1724, stu0377, stu0817

Subsystem: Alanine and Aspartate Metabolism